MNXR200357: reaction in the MetaNetX namespace

Reaction: diphosphate (MNXM11) + AMP (MNXM728294) + a charged tRNA (MNXM735613) = an L-alpha-amino acid (MNXM381) + ATP (MNXM3) + an uncharged tRNA (MNXM7850)
Not balanced or not checked.
Compounds:
- diphosphate (MNXM11; chebi:33019), HO7P2, charge -3, SMILES [H]OP(=O)([O-])OP(=O)([O-])[O-]
- AMP (MNXM728294; chebi:456215), C10H12N5O7P, charge -2, SMILES NC1=NC=NC2=C1N=CN2[C@@H]1O[C@H](COP(=O)([O-])[O-])[C@@H](O)[C@H]1O
- a charged tRNA (MNXM735613; metacycM:Charged-tRNAs), C30H37N12O22P3*2, charge -2, SMILES [*]OP(=O)([O-])OC[C@H]1O[C@@H](N2C=CC(N)=NC2=O)[C@H](O)[C@@H]1OP(=O)([O-])OC[C@H]1O[C@@H](N2C=CC(N)=NC2=O)[C@H](O)[C@@H]1OP(=O)([O-])OC[C@H]1O[C@@H](N2C=NC3=C(N)N=CN=C32)[C@H](OC(=O)C([*])[NH3+])[C@@H]1O
- an L-alpha-amino acid (MNXM381; chebi:59869), C2H4NO2*, charge 0, SMILES [*][C@H]([NH3+])C(=O)[O-]
- ATP (MNXM3; chebi:30616), C10H12N5O13P3, charge -4, SMILES NC1=NC=NC2=C1N=CN2[C@@H]1O[C@H](COP(=O)([O-])OP(=O)([O-])OP(=O)([O-])[O-])[C@@H](O)[C@H]1O
- an uncharged tRNA (MNXM7850; metacycM:tRNAs), C28H34N11O21P3*, charge -3, SMILES [*]OP(=O)([O-])OC[C@H]1O[C@@H](N2C=CC(N)=NC2=O)[C@H](O)[C@@H]1OP(=O)([O-])OC[C@H]1O[C@@H](N2C=CC(N)=NC2=O)[C@H](O)[C@@H]1OP(=O)([O-])OC[C@H]1O[C@@H](N2C=NC3=C(N)N=CN=C32)[C@H](O)[C@@H]1O
EC numbers: 6.1.1

The same reaction in each source database:
- MetaCyc RXN-23886: an uncharged tRNA + an L-amino acid + ATP => a charged tRNA + AMP + diphosphate
